MNXR104125: Beta-galactoside alpha-2,3-sialyltransferase

Reaction: CMP (MNXM1103302) + Keratan sulfate II boisynthesis, precursor 2 (MNXM12026) = CMP-N-acetyl-beta-neuraminate (MNXM1103953) + Keratan sulfate II biosynthesis, precursor 1 (MNXM12008)
Not balanced or not checked.

The same reaction in each source database:
- BiGG S23T4g (Beta-galactoside alpha-2,3-sialyltransferase): H+ + CMP C9H12N3O8P + Keratan sulfate II boisynthesis, precursor 2 = CMP-N-acetylneuraminate + Keratan sulfate II biosynthesis, precursor 1
